Organism: Homo sapiens
General function: Involved in ARF guanyl-nucleotide exchange factor activity
Specific function: May promote guanine-nucleotide exchange on an ARF. Promotes the activation of ARF through replacement of GDP with GTP (Potential)
Domains: Sec7 (PF01369)

Associated metabolites:
Guanosine triphosphate

Gene Ontology:
Component: cell part; intracellular
Function: enzyme regulator activity; arf guanyl-nucleotide exchange factor activity; small gtpase regulator activity; gtpase regulator activity; nucleoside-triphosphatase regulator activity
Process: regulation of cell communication; regulation of signal transduction; regulation of small gtpase mediated signal transduction; biological regulation; regulation of biological process; regulation of ras protein signal transduction; regulation of cellular process; regulation of arf protein signal transduction

References:
PMID 14702039, PMID 15489334, PMID 16959974, PMID 12975309, PMID 10531035, PMID 10945468

Protein: F-box only protein 8 (gene FBXO8, UniProt Q9NRD0, HMDBP08389, locus 4q34.1); also called F-box/SEC7 protein FBS